MNXR160769: Phosphatidylinositol 3-phosphatase (20:5(5Z,8Z,11Z,14Z,17Z)/20:5(5Z,8Z,11Z,14Z,17Z))

Reaction: Phosphatidylinositol(20:5(5Z,8Z,11Z,14Z,17Z)/20:5(5Z,8Z,11Z,14Z,17Z)) (MNXM1093620) + phosphate (MNXM9) = 1-Phosphatidyl-1D-myo-inositol 3-phosphate(20:5(5Z,8Z,11Z,14Z,17Z)/20:5(5Z,8Z,11Z,14Z,17Z)) (MNXM1093640) + H2O (WATER)
Not balanced or not checked.
Compounds:
- Phosphatidylinositol(20:5(5Z,8Z,11Z,14Z,17Z)/20:5(5Z,8Z,11Z,14Z,17Z)) (MNXM1093620; biggM:pail205n3)
- phosphate (MNXM9; chebi:43474), HO4P, charge -2, SMILES [H]OP(=O)([O-])[O-]
- 1-Phosphatidyl-1D-myo-inositol 3-phosphate(20:5(5Z,8Z,11Z,14Z,17Z)/20:5(5Z,8Z,11Z,14Z,17Z)) (MNXM1093640; biggM:pail3p205n3)
- H2O (WATER; mnx:WATER), H2O, charge 0, SMILES [H]O[H]

The same reaction in each source database:
- BiGG PIP3P_EPA_EPA_c (Phosphatidylinositol 3-phosphatase (20:5(5Z,8Z,11Z,14Z,17Z)/20:5(5Z,8Z,11Z,14Z,17Z))): Phosphate + Phosphatidylinositol(20:5(5Z,8Z,11Z,14Z,17Z)/20:5(5Z,8Z,11Z,14Z,17Z)) = H2O H2O + 1-Phosphatidyl-1D-myo-inositol 3-phosphate(20:5(5Z,8Z,11Z,14Z,17Z)/20:5(5Z,8Z,11Z,14Z,17Z))
